20,21-Diprenylterpendole C
KEGG compound C20595

## Properties
Formula: C42H57NO5
Exact mass: 655.4237
Mol weight: 655.90

## Reactions
Terpendole C + 2 Dimethylallyl diphosphate <=> 20,21-Diprenylterpendole C + 2 Diphosphate (R10383)
20,21-Diprenylterpendole C + 3 Oxygen + 3 NADPH + 3 H+ <=> Lolitrem B + 3 NADP+ + 4 H2O (R10694, EC 1.14.13.-)

## Pathways
Indole diterpene alkaloid biosynthesis (map00403)
Biosynthesis of secondary metabolites (map01110)

## Comment
hypothetical intermediate of lolitrem B synthesis (see)

## Cross-references
PubChem: 254741164
